Pathway figure: Figure shows an MPR route that gets activated by the stimulation of progesterone receptor and has a role in cell proliferation by upregulation of PKA/cAMP by the activation of CREB/CREM/ATF-1
Paper: Structure Based Multitargeted Molecular Docking Analysis of Selected Furanocoumarins against Breast Cancer. Reetuparna Acharya, et al. Sci Rep. 2019;9:15743. PMC6823401, F10
Possible Homo sapiens genes, matched automatically to the figure's text: GRB2, GAB1, SP1, CTNNB1, RHEB, STAT3, SRC, EIF4E, RPS6, EGFR

Caption: The figure shows an MPR route that gets activated by the stimulation of progesterone receptor and has a role in cell proliferation by upregulation of PKA/cAMP by the activation of CREB/CREM/ATF-1. Activation of PR also upregulates Wnt/β-catenin pathway which leads to cell proliferation and tumorigenesis by the activation of MAPK/SRC by upregulation of transcription factor, Sp1. Activation of EGFR upregulates Ras-MAPK pathway by the phosphorylation of binding domain Grb2 which has an effect on cell proliferation, anti-apoptosis and invasion. Grb2 also upregulates PIP3 by activation of Gab1, PI3K and AKT pathways that is responsible to cell invasion. mTOR complex (mTORC1) is upregulated by certain hormones and growth factors through SOS/Ras/Raf-MEK-ERK pathway or by PI3K-PDK1-PKB pathway or by both. These pathways upregulate Tuberous Sclerosis Complex (TSC1/2) which further downregulate Rheb which is a small G-protein responsible for protein synthesis by S6K-rps6.
